MNXR207124: reaction in the MetaNetX namespace

Reaction: 3-Oxohexanoyl-ACP (MNXM1563638) + NADPH (MNXM738702) = D-3-Hydroxyhexanoyl-ACP (MNXM1563639) + NADP(+) (MNXM5)
Not balanced or not checked.

The same reaction in each source database:
- VMH r0761: Nicotinamide adenine dinucleotide phosphate + D-3-Hydroxyhexanoyl-ACP => h + Nicotinamide adenine dinucleotide phosphate - reduced + 3-Oxohexanoyl-ACP
